MNXR170792: reaction in the MetaNetX namespace

Reaction: apo-[corrinoid adenosyltransferase] (MNXM1090955) + Cob(II)yrinate diamide (MNXM741311) = cob(II)yrinate a,c diamide-[corrinoid adenosyltransferase] (MNXM1090957)
Not balanced or not checked.
Compounds:
- apo-[corrinoid adenosyltransferase] (MNXM1090955; rheaG:14743)
- Cob(II)yrinate diamide (MNXM741311; seedM:cpd03914), C45H55CoN6O12, charge -5, SMILES CC1=C2N3C(=C(CCC(=O)[O-])[C@]2(C)CC(N)=O)C=C2[N+]4=C(C(C)=C5N6[C@H]([C@H](CC(=O)[O-])[C@@]5(C)CCC(=O)[O-])[C@]5(C)[N+](=C1[C@@H](CCC(=O)[O-])[C@]5(C)CC(N)=O)[Co-2]364)[C@@H](CCC(=O)[O-])C2(C)C
- cob(II)yrinate a,c diamide-[corrinoid adenosyltransferase] (MNXM1090957; rheaG:14745)

The same reaction in each source database:
- Rhea 56800: cob(II)yrinate a,c diamide + apo-[corrinoid adenosyltransferase] = cob(II)yrinate a,c diamide-[corrinoid adenosyltransferase]
